Parathion
Daphnia magna, Comparative Toxicogenomics Database, MeSH D010278

Parathion results in decreased activity of protein:
- ACHE (PMID 12959529)
